YAP1: pathway-derived functional interactions
Reactome functional interaction network. Organism: Homo sapiens.

- YAP1 inhibits (-) and is acted on by [activation, inhibition, same reaction] WWTR1.
- YAP1 inhibits (-) and is acted on by [activation, inhibition] MAF, RB1.
- YAP1 is acted on by [activation, same complex, shared input] AMOT, AMOTL1, AMOTL2, CBFB, RUNX2.
- YAP1 is acted on by [catalysis] ANXA2, ITGA5, ITGB1, LATS1, LATS2, MOB1A, MOB1B, PDE4D, PPP2CA, PPP2R2A.
- YAP1 is acted on by [expression control] BATF, BCL11A, IRF4, JUND, MEF2A, MEF2C, NFKB1, PAX5, POU2F2, RAD21, SP1, SPI1, SRF, TCF12, TCF7L2.
- YAP1 is functionally linked, without direction, to [activation, inhibition, same complex, shared input] ERBB4.
- YAP1 is functionally linked, without direction, to [catalysis, inhibition] ABL1.
- YAP1 is functionally linked, without direction, to [same complex, same reaction, shared input] RUNX3, TBXT, TEAD1, TEAD2, TEAD3, TEAD4, TP73.
- YAP1 is functionally linked, without direction, to [same complex, shared input] EGR2, FOXH1, RUNX1, SMAD2, SMAD3, SMAD7, SOX10, SRC, TGFBR1, TGFBR2, TJP2, YES1, YWHAB.
- YAP1 is functionally linked, without direction, to [same complex] PML.
- YAP1 is functionally linked, without direction, to [same reaction] CTNNB1, EP300, FOXA1, FOXA2, HDAC3, LEF1, TCF7, ZNF521.
- YAP1 is inhibited by (-) [inhibition] WWOX.